Pathway: coenzyme F420 biosynthesis
Organism: Chloroflexus aggregans (strain MD-66 / DSM 9485)

Class: Cofactor biosynthesis

Member: Phosphoenolpyruvate guanylyltransferase, gene fbiD (Cagg_0666), UniProt B8G4W8, EC 2.7.7.105
  phosphoenolpyruvate + GTP + H(+) = enolpyruvoyl-2-diphospho-5'-guanosine + diphosphate [RHEA:30519]
  Evidence for the pathway: by sequence model
